EC 6.3.1.9: trypanothione synthase (BRENDA) (part 2 of 3)
Reaction: glutathione + spermidine + ATP = glutathionylspermidine + ADP + phosphate

Inhibitors (-) (continued):
- N,N-diethyl-2-(3-(trifluoromethyl)-4,5,6,7-tetrahydro-1H-indazol-1-yl)acetamide; Trypanosoma brucei [Spinks 2012]
- N-(1-phenylethyl)-2-[3-(trifluoromethyl)-4,5,6,7-tetrahydro-1H-indazol-1-yl]acetamide; Trypanosoma brucei [Spinks 2012]
- N-(2-(dimethylamino)ethyl)-2-(3-(3-fluorophenyl)-1H-indazol-1-yl)acetamide; Trypanosoma brucei [Spinks 2012]
- N-(2-methoxyethyl)-2-[3-(trifluoromethyl)-4,5,6,7-tetrahydro-1H-indazol-1-yl]acetamide; Trypanosoma brucei [Spinks 2012]
- N-(2-phenylethyl)-2-[3-(trifluoromethyl)-4,5,6,7-tetrahydro-1H-indazol-1-yl]acetamide; Trypanosoma brucei [Spinks 2012]
- N-(3-(1H-imidazol-1-yl)propyl)-2-(3-(3-fluorophenyl)-1H-indazol-1-yl)acetamide; Trypanosoma brucei [Spinks 2012]
- N-(3-(dimethylamino)propyl)-2-(3-(3-fluorophenyl)-1H-indazol-1-yl)acetamide; Trypanosoma brucei [Spinks 2012]
- N-(4-[[(3-phenyl-1,2,4-oxadiazol-5-yl)methyl]sulfamoyl]phenyl)acetamide; Trypanosoma brucei [Spinks 2012]
- N-(4-[methyl[(3-phenyl-1,2,4-oxadiazol-5-yl)methyl]sulfamoyl]phenyl)acetamide; Trypanosoma brucei [Spinks 2012]
- N-(4-chlorobenzyl)-2-(3-(3-fluorophenyl)-1H-indazol-1-yl)acetamide; Trypanosoma brucei [Spinks 2012]
- N-(4-chlorobenzyl)-2-(3-(trifluoromethyl)-4,5,6,7-tetrahydro-1Hindazol-1-yl)acetamide; Trypanosoma brucei [Spinks 2012]
- N-(butan-2-yl)-2-[3-(trifluoromethyl)-4,5,6,7-tetrahydro-1H-indazol-1-yl]acetamide; Trypanosoma brucei [Spinks 2012]
- N-(thiophen-2-ylmethyl)-2-[3-(trifluoromethyl)-4,5,6,7-tetrahydro-1H-indazol-1-yl]acetamide; Trypanosoma brucei [Spinks 2012]
- N-[(2-phenyl-1,3-thiazol-4-yl)methyl]naphthalene-2-sulfonamide; Trypanosoma brucei [Spinks 2012]
- N-[(3-phenyl-1,2,4-oxadiazol-5-yl)methyl]benzenesulfonamide; Trypanosoma brucei [Spinks 2012]
- N-[(5-methyl-2-phenyl-2H-1,2,3-triazol-4-yl)methyl]naphthalene-1-sulfonamide; Trypanosoma brucei [Spinks 2012]
- N-[(5-methyl-2-phenyl-2H-1,2,3-triazol-4-yl)methyl]thiophene-2-sulfonamide; Trypanosoma brucei [Spinks 2012]
- N-[2-(methylamino)ethyl]-2-[6-oxo-9-(trifluoromethyl)-7,12-dihydroindolo[3,2-d][1]benzazepin-5(6H)-yl]acetamide (i.e. FS-554); Leishmania infantum, Trypanosoma brucei brucei [Benitez 2016]
- N-[2-(methylamino)ethyl]-2-[6-oxo-9-(trifluoromethyl)-7,12-dihydroindolo[3,2-d][1]benzazepin-5(6H)-yl]acetamide (i.e. FS-554, 40.5% activity remaining); Trypanosoma cruzi [Benitez 2016]
- N-[2-(methylamino)ethyl]-2-[6-oxo-9-(trifluoromethyl)-7,12-dihydroindolo[3,2-d][1]benzazepin-5(6H)-yl]acetamide (i.e. FS-554, N5-substituted paullone); Leishmania infantum [Sousa 2014]
- N-[2-amino-6-(2H-1,3-benzodioxol-5-yl)pyrido[2,3-d]pyrimidin-7-yl]-N'-ethylthiourea; Leishmania infantum [Benitez 2016]
- N-[2-amino-6-(2H-1,3-benzodioxol-5-yl)pyrido[2,3-d]pyrimidin-7-yl]-N'-ethylthiourea (20.9% activity remaining); Trypanosoma brucei brucei [Benitez 2016]
- N-[2-amino-6-(2H-1,3-benzodioxol-5-yl)pyrido[2,3-d]pyrimidin-7-yl]-N'-ethylthiourea (65.4% activity remaining); Trypanosoma cruzi [Benitez 2016]
- N-[2-amino-6-(naphthalen-2-yl)pyrido[2,3-d]pyrimidin-7-yl]-N'-tert-butylurea; Leishmania infantum [Benitez 2016]
- N-[2-amino-6-(naphthalen-2-yl)pyrido[2,3-d]pyrimidin-7-yl]-N'-tert-butylurea (32.3% activity remaining); Trypanosoma cruzi [Benitez 2016]
- N-[2-amino-6-(naphthalen-2-yl)pyrido[2,3-d]pyrimidin-7-yl]-N'-tert-butylurea (48.7% activity remaining); Trypanosoma brucei brucei [Benitez 2016]
- N-[4-([[3-(2-chlorophenyl)-1,2,4-oxadiazol-5-yl]methyl]sulfamoyl)phenyl]acetamide; Trypanosoma brucei [Spinks 2012]
- N-[4-([[3-(2-methylphenyl)-1,2,4-oxadiazol-5-yl]methyl]sulfamoyl)phenyl]acetamide; Trypanosoma brucei [Spinks 2012]
- N-[[3-(2-chlorophenyl)-1,2,4-oxadiazol-5-yl]methyl]benzenesulfonamide; Trypanosoma brucei [Spinks 2012]
- N-[[3-(2-methylphenyl)-1,2,4-oxadiazol-5-yl]methyl]benzenesulfonamide; Trypanosoma brucei [Spinks 2012]
- N-cyclohexyl-2-[3-(trifluoromethyl)-4,5,6,7-tetrahydro-1H-indazol-1-yl]acetamide; Trypanosoma brucei [Spinks 2012]
- N-methyl-(3-(dimethylamino)propyl)-2-(3-(3-fluorophenyl)-1H-indazol-1-yl)acetamide; Trypanosoma brucei [Spinks 2012]
- N-phenyl-2-[3-(trifluoromethyl)-4,5,6,7-tetrahydro-1H-indazol-1-yl]acetamide; Trypanosoma brucei [Spinks 2012]
- N-propyl-2-[3-(trifluoromethyl)-4,5,6,7-tetrahydro-1H-indazol-1-yl]acetamide; Trypanosoma brucei [Spinks 2012]
- N1,N10-bis[[4-(propan-2-yl)phenyl]methyl]decane-1,10-diamine; Leishmania infantum [Benitez 2016]
- N1,N10-bis[[4-(propan-2-yl)phenyl]methyl]decane-1,10-diamine (51.1% activity remaining); Trypanosoma brucei brucei [Benitez 2016]
- N1,N10-bis[[4-(propan-2-yl)phenyl]methyl]decane-1,10-diamine (53.5% activity remaining); Trypanosoma cruzi [Benitez 2016]
- N1,N12-bis[(4-bromophenyl)methyl]dodecane-1,12-diamine; Leishmania infantum [Benitez 2016]
- N1,N12-bis[(4-bromophenyl)methyl]dodecane-1,12-diamine (30.8% activity remaining); Trypanosoma cruzi [Benitez 2016]
- N1,N12-bis[(4-bromophenyl)methyl]dodecane-1,12-diamine (47.5% activity remaining); Trypanosoma brucei brucei [Benitez 2016]
- N1,N12-bis[(4-chlorophenyl)methyl]dodecane-1,12-diamine; Leishmania infantum [Benitez 2016]
- N1,N12-bis[(4-chlorophenyl)methyl]dodecane-1,12-diamine (23.8% activity remaining); Trypanosoma cruzi [Benitez 2016]
- N1,N12-bis[(4-chlorophenyl)methyl]dodecane-1,12-diamine (42.4% activity remaining); Trypanosoma brucei brucei [Benitez 2016]
- N1,N3-bis[(4-methoxyphenyl)methyl]propane-1,3-diamine; Trypanosoma cruzi [Benitez 2016]
- N1,N4-bis[[4-(benzyloxy)-3-methoxyphenyl]methyl]butane-1,4-diamine; Leishmania infantum [Benitez 2016]
- N1,N4-bis[[4-(benzyloxy)-3-methoxyphenyl]methyl]butane-1,4-diamine (25.6% activity remaining); Trypanosoma cruzi [Benitez 2016]
- N1,N4-bis[[4-(benzyloxy)-3-methoxyphenyl]methyl]butane-1,4-diamine (50.9% activity remaining); Trypanosoma brucei brucei [Benitez 2016]
- N1,N4-bis[[4-(benzyloxy)phenyl]methyl]butane-1,4-diamine; Leishmania infantum [Benitez 2016]
- N1,N4-bis[[4-(benzyloxy)phenyl]methyl]butane-1,4-diamine (26.6% activity remaining); Trypanosoma cruzi [Benitez 2016]
- N1,N4-bis[[4-(benzyloxy)phenyl]methyl]butane-1,4-diamine (37.9% activity remaining); Trypanosoma brucei brucei [Benitez 2016]
- N1,N6-bis[[4-(benzyloxy)-3-methoxyphenyl]methyl]hexane-1,6-diamine; Leishmania infantum [Benitez 2016]
- N1,N6-bis[[4-(benzyloxy)-3-methoxyphenyl]methyl]hexane-1,6-diamine (17.0% activity remaining); Trypanosoma cruzi [Benitez 2016]
- N1,N6-bis[[4-(benzyloxy)-3-methoxyphenyl]methyl]hexane-1,6-diamine (61.2% activity remaining); Trypanosoma brucei brucei [Benitez 2016]
- N1,N6-bis[[4-(benzyloxy)phenyl]methyl]hexane-1,6-diamine; Leishmania infantum [Benitez 2016]
- N1,N6-bis[[4-(benzyloxy)phenyl]methyl]hexane-1,6-diamine (33.4% activity remaining); Trypanosoma cruzi [Benitez 2016]
- N1,N6-bis[[4-(benzyloxy)phenyl]methyl]hexane-1,6-diamine (48.9% activity remaining); Trypanosoma brucei brucei [Benitez 2016]
- N1,N8-bis[[4-(benzyloxy)-3-methoxyphenyl]methyl]octane-1,8-diamine; Leishmania infantum [Benitez 2016]
- N1,N8-bis[[4-(benzyloxy)-3-methoxyphenyl]methyl]octane-1,8-diamine (28.9% activity remaining); Trypanosoma cruzi [Benitez 2016]
- N1,N8-bis[[4-(benzyloxy)-3-methoxyphenyl]methyl]octane-1,8-diamine (55.6% activity remaining); Trypanosoma brucei brucei [Benitez 2016]
- nifurtimox; Trypanosoma brucei [Comini 2004]
- Pentamidine; Trypanosoma brucei [Comini 2004]
- prochlorperazine (inhibitor DDD66604, binding mode and structure, overview); Leishmania major [Koch 2013]
- tert-butyl-4-(2-(2-(3-(3-fluorophenyl)-1H-indazol-1-yl)acetamido)ethyl)piperazine-1-carboxylate; Trypanosoma brucei [Spinks 2012]
- tomatine (competitive inhibition versus spermidine, uncompetitive inhibition with respect to ATP and GSH); Leishmania donovani [Saudagar 2011]
- triostam; Trypanosoma brucei [Comini 2004]
- trypanothione (competitive feedback inhibition); Trypanosoma brucei [Leroux 2013]
- uvaol (competitive allosteric inhibition); Leishmania donovani [Saudagar 2011]

Ki:
- inhibition kinetics, overview; Leishmania donovani [Saudagar 2011]
- 0.0031 mM for conessine (pH 8.0, 25°C, recombinant enzyme); Leishmania donovani [Saudagar 2011]
- 0.0036 mM for uvaol (pH 8.0, 25°C, recombinant enzyme); Leishmania donovani [Saudagar 2011]
- 0.0063 mM for betulin (pH 8.0, 25°C, recombinant enzyme); Leishmania donovani [Saudagar 2011]
- 0.0068 mM for tomatine (versus GSH, pH 8.0, 25°C, recombinant enzyme); Leishmania donovani [Saudagar 2011]
- 0.0125 mM for tomatine (pH 8.0, 25°C, recombinant enzyme); Leishmania donovani [Saudagar 2011]
- 0.132 mM for glutathione (recombinant enzyme, pH 8.0, 25°C, HEPES buffer, with spermidine); Trypanosoma brucei [Leroux 2013]
- 0.223 mM for trypanothione (recombinant enzyme, pH 7.0, 37°C, phosphate buffer, with glutathione as substrate, versus spermidine); Trypanosoma brucei [Leroux 2013]
- 0.228 mM for trypanothione (recombinant enzyme, pH 7.0, 37°C, phosphate buffer, with spermidine as substrate, versus spermidine); Trypanosoma brucei [Leroux 2013]
- 0.332 mM for glutathione (recombinant enzyme, pH 8.0, 37°C, HEPES buffer, with spermidine); Trypanosoma brucei [Leroux 2013]
- 0.346 mM for trypanothione (recombinant enzyme, pH 7.0, 37°C, phosphate buffer, with glutathione as substrate, versus glutathione); Trypanosoma brucei [Leroux 2013]
- 0.377 mM for trypanothione (recombinant enzyme, pH 7.0, 37°C, phosphate buffer, with spermidine as substrate, versus glutathione); Trypanosoma brucei [Leroux 2013]
- 0.849 mM for glutathione (recombinant enzyme, pH 7.0, 37°C, phosphate buffer, with spermidine); Trypanosoma brucei [Leroux 2013]
- 0.866 mM for glutathione (pH 8.0, 25°C, recombinant enzyme); Leishmania donovani [Saudagar 2011]
- 1 mM for glutathione (pH 7.7, 25°C, recombinant trypanothione synthase); Leishmania major [Oza 2005]
- 1.085 mM for glutathione (recombinant enzyme, pH 7.0, 37°C, phosphate buffer, versus glutathionylspermidine); Trypanosoma brucei [Leroux 2013]

IC50:
- 0.000045 mM for N-(3-(dimethylamino)propyl)-2-(3-(3-fluorophenyl)-1H-indazol-1-yl)acetamide (pH and temperature not specified in the publication); Trypanosoma brucei [Spinks 2012]
- 0.00008 mM for 3-(tert-butylsulfonylmethyl)-1-(3-fluorophenyl)-1H-indazole (pH and temperature not specified in the publication); Trypanosoma brucei [Spinks 2012]
- 0.00009 mM for 1-(3-(3-fluorophenyl)-1H-indazol-1-yl)-3,3-dimethylbutan-2-one (pH and temperature not specified in the publication); Trypanosoma brucei [Spinks 2012]
- 0.000095 mM for 1-[3-(3-fluorophenyl)-1H-indazol-1-yl]-3,3-dimethylbutan-2-one (pH 8.0, 22°C); Trypanosoma brucei [Torrie 2009]
- 0.00011 mM for 2-(3-(3-fluorophenyl)-1H-indazol-1-yl)-N,N-dimethylacetamide (pH and temperature not specified in the publication); Trypanosoma brucei [Spinks 2012]
- 0.00012 mM for 1-(tert-butylsulfonylmethyl)-3-(3-fluorophenyl)-1H-indazole (pH and temperature not specified in the publication); Trypanosoma brucei [Spinks 2012]
- 0.00014 mM for 2-(3-(3-fluorophenyl)-1H-indazol-1-yl)-1-(piperidin-1-yl)ethanone (pH and temperature not specified in the publication); Trypanosoma brucei [Spinks 2012]
- 0.00014 mM for 2-[3-(3-fluorophenyl)-1H-indazol-1-yl]-1-(piperidin-1-yl)ethanone (pH 8.0, 22°C); Trypanosoma brucei [Torrie 2009]
- 0.000145 mM for N-(2-(dimethylamino)ethyl)-2-(3-(3-fluorophenyl)-1H-indazol-1-yl)acetamide (pH and temperature not specified in the publication); Trypanosoma brucei [Spinks 2012]
- 0.00015 mM for 1-(3-phenyl-1H-indazol-1-yl)-3,3-dimethylbutan-2-one (above, pH and temperature not specified in the publication); Trypanosoma brucei [Spinks 2012]
- 0.00015 mM for 2-(9-bromo-3-chloro-6-oxo-7,12-dihydroindolo[3,2-d][1]benzazepin-5(6H)-yl)-N-[2-(methylamino)ethyl]acetamide (pH 7.4, 22°C, recombinant enzyme); Leishmania infantum [Benitez 2016]
- 0.00017 mM for N-methyl-(3-(dimethylamino)propyl)-2-(3-(3-fluorophenyl)-1H-indazol-1-yl)acetamide (pH and temperature not specified in the publication); Trypanosoma brucei [Spinks 2012]
- 0.0002 mM for N,N-diethyl-2-(3-(3-fluorophenyl)-1H-indazol-1-yl)acetamide (pH and temperature not specified in the publication); Trypanosoma brucei [Spinks 2012]
- 0.00022 mM for 3-(tert-butylsulfonylmethyl)-1-phenyl-1H-indazole (pH and temperature not specified in the publication); Trypanosoma brucei [Spinks 2012]
- 0.0003 mM for 1-(5-(3,5-dichlorophenyl)-2H-tetrazol-2-yl)-3,3-dimethylbutan-2-one (pH and temperature not specified in the publication); Trypanosoma brucei [Spinks 2012]
- 0.0003 mM for 3,3-dimethyl-1-(3-(pyridin-4-yl)-1H-indazol-1-yl)butan-2-one (pH and temperature not specified in the publication); Trypanosoma brucei [Spinks 2012]
- 0.00035 mM for 1-(3-(3-chlorophenyl)-1H-indazol-1-yl)-3,3-dimethylbutan-2-one (pH and temperature not specified in the publication); Trypanosoma brucei [Spinks 2012]
- 0.00035 mM for N-(3-(1H-imidazol-1-yl)propyl)-2-(3-(3-fluorophenyl)-1H-indazol-1-yl)acetamide (pH and temperature not specified in the publication); Trypanosoma brucei [Spinks 2012]
- 0.00035 mM for N-[2-(methylamino)ethyl]-2-[6-oxo-9-(trifluoromethyl)-7,12-dihydroindolo[3,2-d][1]benzazepin-5(6H)-yl]acetamide (pH 7.4, 22°C, recombinant enzyme); Leishmania infantum [Benitez 2016]
- 0.0004 mM for 2-((tert-butylsulfonyl)methyl)-4-(3-chlorophenyl)thiazole (pH and temperature not specified in the publication); Trypanosoma brucei [Spinks 2012]
- 0.0004 mM for 3,3-dimethyl-1-(3-(thiophen-3-yl)-1H-indazol-1-yl)butan-2-one (above, pH and temperature not specified in the publication); Trypanosoma brucei [Spinks 2012]
- 0.0006 mM for 2-(5-(3,5-dichlorophenyl)-2H-tetrazol-2-yl)-N,N-dimethylacetamide (pH and temperature not specified in the publication); Trypanosoma brucei [Spinks 2012]
- 0.00083 mM for 2-(3-(3-fluorophenyl)-1H-indazol-1-yl)-N-(3-(4-methylpiperazin-1-yl)propyl)acetamide (pH and temperature not specified in the publication); Trypanosoma brucei [Spinks 2012]
- 0.00086 mM for 2-(3-(3-fluorophenyl)-1H-indazol-1-yl)-N-(2-(4-methylpiperazin-1-yl)ethyl)acetamide (pH and temperature not specified in the publication); Trypanosoma brucei [Spinks 2012]
- 0.0011 mM for 2-((tert-butylsulfonyl)methyl)-4-(2-fluorophenyl)thiazole (pH and temperature not specified in the publication); Trypanosoma brucei [Spinks 2012]
- 0.0011 mM for 2-(tert-butylsulfonylmethyl)-4-(3-trifluoromethylphenyl)thiazole (pH and temperature not specified in the publication); Trypanosoma brucei [Spinks 2012]
- 0.0012 mM for 2-((tert-butylsulfonyl)methyl)-4-(phenyl)thiazole (pH and temperature not specified in the publication); Trypanosoma brucei [Spinks 2012]
- 0.0015 mM for 1-(5-(3-fluorophenyl)-2H-tetrazol-2-yl)-3,3-dimethylbutan-2-one (pH and temperature not specified in the publication); Trypanosoma brucei [Spinks 2012]
- 0.0017 mM for N-[4-([[3-(2-methylphenyl)-1,2,4-oxadiazol-5-yl]methyl]sulfamoyl)phenyl]acetamide (pH and temperature not specified in the publication); Trypanosoma brucei [Spinks 2012]
- 0.0019 mM for 1-(3-(furan-2-yl)-1H-indazol-1-yl)-3,3-dimethylbutan-2-one (pH and temperature not specified in the publication); Trypanosoma brucei [Spinks 2012]
- 0.0019 mM for 1-(5-(3,5-difluorophenyl)-2H-tetrazol-2-yl)-3,3-dimethylbutan-2-one (pH and temperature not specified in the publication); Trypanosoma brucei [Spinks 2012]
- 0.002-4 mM for N-[(2-phenyl-1,3-thiazol-4-yl)methyl]naphthalene-2-sulfonamide (above, pH and temperature not specified in the publication); Trypanosoma brucei [Spinks 2012]
- 0.0022 mM for 2,4-dimethyl-N-[(5-methyl-2-phenyl-2H-1,2,3-triazol-4-yl)methyl]-1,3-thiazole-5-sulfonamide (pH and temperature not specified in the publication); Trypanosoma brucei [Spinks 2012]
- 0.0026 mM for 1,3,5-trimethyl-N-[(5-methyl-2-phenyl-2H-1,2,3-triazol-4-yl)methyl]-1H-pyrazole-4-sulfonamide (above, pH and temperature not specified in the publication); Trypanosoma brucei [Spinks 2012]
- 0.0027 mM for 1-(5-(3,5-dichlorophenyl)-2H-tetrazol-2-yl)butan-2-one (pH and temperature not specified in the publication); Trypanosoma brucei [Spinks 2012]
- 0.0029 mM for 3-(3-fluorophenyl)-1-(pyridin-2-ylmethyl)-1H-indazole (pH and temperature not specified in the publication); Trypanosoma brucei [Spinks 2012]
- 0.0029 mM for tert-butyl-4-(2-(2-(3-(3-fluorophenyl)-1H-indazol-1-yl)acetamido)ethyl)piperazine-1-carboxylate (pH and temperature not specified in the publication); Trypanosoma brucei [Spinks 2012]
- 0.003 mM for 1-(3-(3-pyridyl)-1H-indazol-1-yl)-3,3-dimethylbutan-2-one (pH and temperature not specified in the publication); Trypanosoma brucei [Spinks 2012]
- 0.003 mM for N-(4-chlorobenzyl)-2-(3-(trifluoromethyl)-4,5,6,7-tetrahydro-1Hindazol-1-yl)acetamide (pH and temperature not specified in the publication); Trypanosoma brucei [Spinks 2012]
- 0.0032 mM for 2-((tert-butylsulfonyl)methyl)-4-(2-methylphenyl)thiazole (pH and temperature not specified in the publication); Trypanosoma brucei [Spinks 2012]
- 0.0035 mM for 3,3-dimethyl-1-[5-[3-(trifluoromethyl)phenyl]-2H-tetrazol-2-yl]butan-2-one (pH and temperature not specified in the publication); Trypanosoma brucei [Spinks 2012]
- 0.0037 mM for 1-(3-(1H-indol-4-yl)-1H-indazol-1-yl)-3,3-dimethylbutan-2-one (above, pH and temperature not specified in the publication); Trypanosoma brucei [Spinks 2012]
- 0.0037 mM for N-[4-([[3-(2-chlorophenyl)-1,2,4-oxadiazol-5-yl]methyl]sulfamoyl)phenyl]acetamide (above, pH and temperature not specified in the publication); Trypanosoma brucei [Spinks 2012]
- 0.0039 mM for N-(thiophen-2-ylmethyl)-2-[3-(trifluoromethyl)-4,5,6,7-tetrahydro-1H-indazol-1-yl]acetamide (pH and temperature not specified in the publication); Trypanosoma brucei [Spinks 2012]
- 0.004 mM for 4-methoxy-N-[[3-(2-methylphenyl)-1,2,4-oxadiazol-5-yl]methyl]benzenesulfonamide (pH and temperature not specified in the publication); Trypanosoma brucei [Spinks 2012]
- 0.0045 mM for 3-(3-fluorophenyl)-1-(pyridin-3-ylmethyl)-1H-indazole (pH and temperature not specified in the publication); Trypanosoma brucei [Spinks 2012]
- 0.005 mM for N-(2-phenylethyl)-2-[3-(trifluoromethyl)-4,5,6,7-tetrahydro-1H-indazol-1-yl]acetamide (pH and temperature not specified in the publication); Trypanosoma brucei [Spinks 2012]
- 0.0056 mM for N-(1-phenylethyl)-2-[3-(trifluoromethyl)-4,5,6,7-tetrahydro-1H-indazol-1-yl]acetamide (pH and temperature not specified in the publication); Trypanosoma brucei [Spinks 2012]
- 0.0058 mM for 3,5-dichloro-N-[(2-phenyl-1,3-thiazol-4-yl)methyl]benzenesulfonamide (pH and temperature not specified in the publication); Trypanosoma brucei [Spinks 2012]
- 0.0059 mM for N-(4-[[(3-phenyl-1,2,4-oxadiazol-5-yl)methyl]sulfamoyl]phenyl)acetamide (pH and temperature not specified in the publication); Trypanosoma brucei [Spinks 2012]
- 0.0061 mM for 2,6-difluoro-N-[(2-phenyl-1,3-thiazol-4-yl)methyl]benzenesulfonamide (pH and temperature not specified in the publication); Trypanosoma brucei [Spinks 2012]
- 0.0063 mM for 2,6-dichloro-N-[(2-phenyl-1,3-thiazol-4-yl)methyl]benzenesulfonamide (pH and temperature not specified in the publication); Trypanosoma brucei [Spinks 2012]
- 0.0065 mM for 1-(5-(3,5-dichlorophenyl)-2H-tetrazol-2-yl)propan-2-one (pH and temperature not specified in the publication); Trypanosoma brucei [Spinks 2012]
- 0.0072 mM for 1-[5-(3-chloro-4-methylphenyl)-2H-tetrazol-2-yl]-3,3-dimethylbutan-2-one (pH and temperature not specified in the publication); Trypanosoma brucei [Spinks 2012]
- 0.0085 mM for N-[(5-methyl-2-phenyl-2H-1,2,3-triazol-4-yl)methyl]thiophene-2-sulfonamide (pH and temperature not specified in the publication); Trypanosoma brucei [Spinks 2012]
- 0.0087 mM for 4-acetyl-N-[(2-phenyl-1,3-thiazol-4-yl)methyl]benzenesulfonamide (pH and temperature not specified in the publication); Trypanosoma brucei [Spinks 2012]
- 0.0088 mM for 3,3-dimethyl-1-(5-phenyl-2H-tetrazol-2-yl)butan-2-one (pH and temperature not specified in the publication); Trypanosoma brucei [Spinks 2012]
- 0.011 mM for 4-methoxy-N-[(3-phenyl-1,2,4-oxadiazol-5-yl)methyl]benzenesulfonamide (pH and temperature not specified in the publication); Trypanosoma brucei [Spinks 2012]
- 0.0112 mM for uvaol (pH 8.0, 25°C, recombinant enzyme); Leishmania donovani [Saudagar 2011]
- 0.0117 mM for betulin (pH 8.0, 25°C, recombinant enzyme); Leishmania donovani [Saudagar 2011]
- 0.012 mM for 2-((tert-butylsulfonyl)methyl)-4-(3-methoxyphenyl)thiazole (pH and temperature not specified in the publication); Trypanosoma brucei [Spinks 2012]
- 0.012 mM for N-(butan-2-yl)-2-[3-(trifluoromethyl)-4,5,6,7-tetrahydro-1H-indazol-1-yl]acetamide (pH and temperature not specified in the publication); Trypanosoma brucei [Spinks 2012]
- 0.013 mM for N-propyl-2-[3-(trifluoromethyl)-4,5,6,7-tetrahydro-1H-indazol-1-yl]acetamide (pH and temperature not specified in the publication); Trypanosoma brucei [Spinks 2012]
- 0.0134 mM for conessine (pH 8.0, 25°C, recombinant enzyme); Leishmania donovani [Saudagar 2011]
- 0.0136 mM for N-[2-amino-6-(2H-1,3-benzodioxol-5-yl)pyrido[2,3-d]pyrimidin-7-yl]-N'-ethylthiourea (pH 7.4, 22°C, recombinant enzyme); Leishmania infantum [Benitez 2016]
- 0.0138 mM for N,N'-[6-(2,5-dichlorophenyl)pyrido[2,3-d]pyrimidine-2,7-diyl]bis(N'-tert-butylurea) (pH 7.4, 22°C, recombinant enzyme); Leishmania infantum [Benitez 2016]
- 0.015 mM for N,N-diethyl-2-(3-(trifluoromethyl)-4,5,6,7-tetrahydro-1H-indazol-1-yl)acetamide (pH and temperature not specified in the publication); Trypanosoma brucei [Spinks 2012]
- 0.015 mM for N-[[3-(2-methylphenyl)-1,2,4-oxadiazol-5-yl]methyl]benzenesulfonamide (pH and temperature not specified in the publication); Trypanosoma brucei [Spinks 2012]
- 0.0153 mM for N,N'-[6-(2H-1,3-benzodioxol-5-yl)pyrido[2,3-d]pyrimidine-2,7-diyl]bis(N'-tert-butylurea) (pH 7.4, 22°C, recombinant enzyme); Leishmania infantum [Benitez 2016]
- 0.016 mM for 2,6-dichloro-N-[(3-phenyl-1,2,4-oxadiazol-5-yl)methyl]benzenesulfonamide (pH and temperature not specified in the publication); Trypanosoma brucei [Spinks 2012]
- 0.018 mM for tomatine (pH 8.0, 25°C, recombinant enzyme); Leishmania donovani [Saudagar 2011]
- 0.02 mM for methyl (3-phenyl-1H-indazol-1-yl)acetate (pH and temperature not specified in the publication); Trypanosoma brucei [Spinks 2012]
- 0.0234 mM for N1,N4-bis[[4-(benzyloxy)-3-methoxyphenyl]methyl]butane-1,4-diamine (pH 7.4, 22°C, recombinant enzyme); Leishmania infantum [Benitez 2016]
- 0.024 mM for 2,4-dimethyl-N-[(5-methyl-2-phenyl-2H-1,2,3-triazol-4-yl)methyl]thiophene-3-sulfonamide (pH and temperature not specified in the publication); Trypanosoma brucei [Spinks 2012]
- 0.025 mM for N-[[3-(2-chlorophenyl)-1,2,4-oxadiazol-5-yl]methyl]benzenesulfonamide (pH and temperature not specified in the publication); Trypanosoma brucei [Spinks 2012]
- 0.0259 mM for N1,N12-bis[(4-bromophenyl)methyl]dodecane-1,12-diamine (pH 7.4, 22°C, recombinant enzyme); Leishmania infantum [Benitez 2016]
- 0.0263 mM for N1,N6-bis[[4-(benzyloxy)-3-methoxyphenyl]methyl]hexane-1,6-diamine (pH 7.4, 22°C, recombinant enzyme); Leishmania infantum [Benitez 2016]
- 0.028 mM for 4-((3-(3-fluorophenyl)-1H-indazol-1-yl)methyl)-2,5-dimethyloxazole (above, pH and temperature not specified in the publication); Trypanosoma brucei [Spinks 2012]
- 0.03 mM for N-(2-methoxyethyl)-2-[3-(trifluoromethyl)-4,5,6,7-tetrahydro-1H-indazol-1-yl]acetamide (above, pH and temperature not specified in the publication); Trypanosoma brucei [Spinks 2012]
- 0.0313 mM for 5-oxo-1H,3H-5lambda5-benzo[1,2-c:4,5-c']bis[1,2,5]oxadiazole (pH 7.4, 22°C, recombinant enzyme); Leishmania infantum [Benitez 2016]
- 0.0321 mM for N-[2-amino-6-(naphthalen-2-yl)pyrido[2,3-d]pyrimidin-7-yl]-N'-tert-butylurea (pH 7.4, 22°C, recombinant enzyme); Leishmania infantum [Benitez 2016]
- 0.037 mM for 2-methyl-N-((5-methyl-2-phenyl-2H-1,2,3-triazol-4-yl)methyl)propane-2-sulfonamide (above, pH and temperature not specified in the publication); Trypanosoma brucei [Spinks 2012]
- 0.0391 mM for N1,N6-bis[[4-(benzyloxy)phenyl]methyl]hexane-1,6-diamine (pH 7.4, 22°C, recombinant enzyme); Leishmania infantum [Benitez 2016]
- 0.045 mM for 2-(5-(3,5-difluorophenyl)-2H-tetrazol-2-yl)-1-phenylethanone (pH and temperature not specified in the publication); Trypanosoma brucei [Spinks 2012]
- 0.0478 mM for N1,N10-bis[[4-(propan-2-yl)phenyl]methyl]decane-1,10-diamine (pH 7.4, 22°C, recombinant enzyme); Leishmania infantum [Benitez 2016]
- 0.0496 mM for N1,N8-bis[[4-(benzyloxy)-3-methoxyphenyl]methyl]octane-1,8-diamine (pH 7.4, 22°C, recombinant enzyme); Leishmania infantum [Benitez 2016]
- 0.05 mM for N-(4-[methyl[(3-phenyl-1,2,4-oxadiazol-5-yl)methyl]sulfamoyl]phenyl)acetamide (pH and temperature not specified in the publication); Trypanosoma brucei [Spinks 2012]
- 0.05 mM for N-[(3-phenyl-1,2,4-oxadiazol-5-yl)methyl]benzenesulfonamide (pH and temperature not specified in the publication); Trypanosoma brucei [Spinks 2012]
- 0.0515 mM for N1,N12-bis[(4-chlorophenyl)methyl]dodecane-1,12-diamine (pH 7.4, 22°C, recombinant enzyme); Leishmania infantum [Benitez 2016]
- 0.0567 mM for N1,N4-bis[[4-(benzyloxy)phenyl]methyl]butane-1,4-diamine (pH 7.4, 22°C, recombinant enzyme); Leishmania infantum [Benitez 2016]
- 0.1 mM for 1-(3-(1-isobutyl-1H-pyrazol-4-yl)-1H-indazol-1-yl)-3,3-dimethylbutan-2-one (pH and temperature not specified in the publication); Trypanosoma brucei [Spinks 2012]
- 0.1 mM for 1-(3-(4-chlorophenyl)-1H-indazol-1-yl)-3,3-dimethylbutan-2-one (pH and temperature not specified in the publication); Trypanosoma brucei [Spinks 2012]
- 0.1 mM for 2,6-dimethoxy-N-[(5-methyl-2-phenyl-2H-1,2,3-triazol-4-yl)methyl]benzenesulfonamide (pH and temperature not specified in the publication); Trypanosoma brucei [Spinks 2012]
- 0.1 mM for 3,3-dimethyl-1-(3-(1-methyl-1H-indol-4-yl)-1H-indazol-1-yl)butan-2-one (above, pH and temperature not specified in the publication); Trypanosoma brucei [Spinks 2012]
- 0.1 mM for 3,3-dimethyl-1-(3-(naphthalen-2-yl)-1H-indazol-1-yl)butan-2-one (pH and temperature not specified in the publication); Trypanosoma brucei [Spinks 2012]
- 0.1 mM for 3,3-dimethyl-1-[5-[4-(trifluoromethyl)phenyl]-2H-tetrazol-2-yl]butan-2-one (above, pH and temperature not specified in the publication); Trypanosoma brucei [Spinks 2012]
- 0.1 mM for 3-((3-(3-fluorophenyl)-1H-indazol-1-yl)methyl)-5-methylisoxazole (pH and temperature not specified in the publication); Trypanosoma brucei [Spinks 2012]
- 0.1 mM for 3-((3-(3-fluorophenyl)-1H-indazol-1-yl)methyl)-5-phenylisoxazole (above, pH and temperature not specified in the publication); Trypanosoma brucei [Spinks 2012]
- 0.1 mM for 4-methyl-N-[(2-phenyl-1,3-thiazol-4-yl)methyl]benzenesulfonamide (pH and temperature not specified in the publication); Trypanosoma brucei [Spinks 2012]
- 0.1 mM for N,N-dibenzyl-2-[3-(trifluoromethyl)-4,5,6,7-tetrahydro-1H-indazol-1-yl]acetamide (pH and temperature not specified in the publication); Trypanosoma brucei [Spinks 2012]
- 0.1 mM for N-(4-chlorobenzyl)-2-(3-(3-fluorophenyl)-1H-indazol-1-yl)acetamide (pH and temperature not specified in the publication); Trypanosoma brucei [Spinks 2012]
- 0.1 mM for N-[(5-methyl-2-phenyl-2H-1,2,3-triazol-4-yl)methyl]naphthalene-1-sulfonamide (above, pH and temperature not specified in the publication); Trypanosoma brucei [Spinks 2012]
- 0.1 mM for N-cyclohexyl-2-[3-(trifluoromethyl)-4,5,6,7-tetrahydro-1H-indazol-1-yl]acetamide (above, pH and temperature not specified in the publication); Trypanosoma brucei [Spinks 2012]
- 0.1 mM for N-phenyl-2-[3-(trifluoromethyl)-4,5,6,7-tetrahydro-1H-indazol-1-yl]acetamide (above, pH and temperature not specified in the publication); Trypanosoma brucei [Spinks 2012]

KM:
- Michaelis-Menten kinetics, simple hyperbolic kinetics with fixed glutathione concentration and with other substrates limiting Km values for Mg2+; Leishmania donovani [Saudagar 2011]
- Michaelis-Menten steady-state kinetics; Trypanosoma cruzi, Leishmania infantum, Trypanosoma brucei brucei [Benitez 2016]
- hyperbolic kinetics, steady-state kinetics; Leishmania major [Oza 2005]
- steady-state kinetics for the multiple enzyme activities, Dalziel equation, overview; Crithidia fasciculata [Comini 2005]
- 0.0066 mM for ATP (recombinant enzyme, pH 8.0, 25°C, HEPES buffer, with spermidine); Trypanosoma brucei [Leroux 2013]
- 0.007 mM for N8-glutathionylspermidine; Crithidia fasciculata [Henderson 1990]
- 0.01 mM for ATP (recombinant enzyme, pH 8.0, 37°C, HEPES buffer, with spermidine); Trypanosoma brucei [Leroux 2013]
- 0.012 mM for ATP (recombinant enzyme, pH 7.0, 37°C, phosphate buffer, with glutathionylspermidine); Trypanosoma brucei [Leroux 2013]
- 0.012 mM for N1-glutathionylspermidine (recombinant enzyme, pH 8.0, 25°C, HEPES buffer); Trypanosoma brucei [Leroux 2013]
- 0.012 mM for N8-glutathionylspermidine (recombinant enzyme, pH 8.0, 25°C, HEPES buffer); Trypanosoma brucei [Leroux 2013]
- 0.0142 mM for ATP (pH 8.0, 25°C, recombinant enzyme); Leishmania donovani [Saudagar 2011]
- 0.016 mM for N1-glutathionylspermidine (recombinant enzyme, pH 8.0, 37°C, HEPES buffer); Trypanosoma brucei [Leroux 2013]
- 0.016 mM for N8-glutathionylspermidine (recombinant enzyme, pH 8.0, 37°C, HEPES buffer); Trypanosoma brucei [Leroux 2013]
- 0.018 mM for ATP (recombinant enzyme, pH 7.0, 37°C, phosphate buffer, with spermidine); Trypanosoma brucei [Leroux 2013]
- 0.02 mM for N1-glutathionylspermidine; Crithidia fasciculata [Henderson 1990]
- 0.032 mM for glutathione (recombinant enzyme, pH 8.0, 25°C, HEPES buffer, with spermidine); Trypanosoma brucei [Leroux 2013]
- 0.032 mM for N1-glutathionylspermidine (recombinant enzyme, pH 7.0, 37°C, phosphate buffer); Trypanosoma brucei [Leroux 2013]
- 0.032 mM for N8-glutathionylspermidine (recombinant enzyme, pH 7.0, 37°C, phosphate buffer); Trypanosoma brucei [Leroux 2013]
- 0.0332 mM for glutathione (pH 8.0, 25°C, recombinant enzyme); Leishmania donovani [Saudagar 2011]
- 0.034 mM for glutathione (recombinant enzyme, pH 7.0, 37°C, phosphate buffer, with glutathionylspermidine); Trypanosoma brucei [Leroux 2013]
- 0.04 mM for glutathionylspermidine (pH 7.7, 25°C, recombinant trypanothione synthase); Leishmania major [Oza 2005]
- 0.045 mM for glutathione (recombinant enzyme, pH 8.0, 37°C, HEPES buffer, with spermidine); Trypanosoma brucei [Leroux 2013]
- 0.053 mM for ATP (pH 8.0); Trypanosoma cruzi [Oza 2002]
- 0.063 mM for MgATP2- (pH 7.7, 25°C, recombinant trypanothione synthase); Leishmania major [Oza 2005]
- 0.066 mM for N1-(gamma-L-glutamyl-L-cysteinyl-glycyl)-spermidine (pH 8.0); Trypanosoma cruzi [Oza 2002]
- 0.069 mM for glutathione (recombinant enzyme, pH 7.0, 37°C, phosphate buffer, with spermidine); Trypanosoma brucei [Leroux 2013]
- 0.089 mM for glutathione (pH 7.7, 25°C, recombinant trypanothione synthase); Leishmania major [Oza 2005]
- 0.092 mM for spermidine (recombinant enzyme, pH 8.0, 25°C, HEPES buffer); Trypanosoma brucei [Leroux 2013]
- 0.139 mM for spermidine (recombinant enzyme, pH 8.0, 37°C, HEPES buffer); Trypanosoma brucei [Leroux 2013]
- 0.1396 mM for spermidine (pH 8.0, 25°C, recombinant enzyme); Leishmania donovani [Saudagar 2011]
- 0.19 mM for GSH (pH 8.0, with N1-(gamma-L-glutamyl-L-cysteinyl-glycyl)-spermidine); Trypanosoma cruzi [Oza 2002]
- 0.222 mM for MgATP2- (pH 7.2, 25°C, recombinant trypanothione synthase); Crithidia fasciculata [Comini 2005]
- 0.4 mM for MgATP2-; Crithidia fasciculata [Henderson 1990]
- 0.407 mM for glutathione (pH 7.2, 25°C, recombinant trypanothione synthase); Crithidia fasciculata [Comini 2005]
- 0.48 mM for glutathionylspermidine (pH 7.2, 25°C, recombinant trypanothione synthase); Crithidia fasciculata [Comini 2005]
- 0.687 mM for spermidine (recombinant enzyme, pH 7.0, 37°C, phosphate buffer); Trypanosoma brucei [Leroux 2013]
- 0.914 mM for gamma-L-Glu-L-Cys-Gly; Crithidia fasciculata [Henderson 1990]
- 0.94 mM for spermidine (pH 7.7, 25°C, recombinant trypanothione synthase); Leishmania major [Oza 2005]
- 1.07 mM for spermidine; Crithidia fasciculata [Henderson 1990]

References:
[Henderson 1990] Henderson, G.B.; Yamaguchi, M.; Novoa, L.; Fairlamb, A.H.; Cerami, A. Biosynthesis of the trypanosomatid metabolite trypanothione: purification and characterization of trypanothione synthetase from Crithidia fasciculata (1990), Biochemistry, 29, 3924-3929.
[Oza 2002] Oza, S.L.; Tetaud, E.; Ariyanayagam, M.R.; Warnon, S.S.; Fairlamb, A.H. A Single Enzyme Catalyses Formation of Trypanothione from Glutathione and Spermidine in Trypanosoma cruzi (2002), J. Biol. Chem., 277, 35853-35861.
[Comini 2004] Comini, M.A.; Guerrero, S.A.; Haile, S.; Menge, U.; Lunsdorf, H.; Flohe, L. Valdiation of Trypanosoma brucei trypanothione synthetase as drug target (2004), Free Radic. Biol. Med., 36, 1289-1302.
[Comini 2005] Comini, M.; Menge, U.; Wissing, J.; Flohe, L. Trypanothione synthesis in Crithidia revisited (2005), J. Biol. Chem., 280, 6850-6860.
[Oza 2005] Oza, S.L.; Shaw, M.P.; Wyllie, S.; Fairlamb, A.H. Trypanothione biosynthesis in Leishmania major (2005), Mol. Biochem. Parasitol., 139, 107-116.
[Torrie 2009] Torrie, L.S.; Wyllie, S.; Spinks, D.; Oza, S.L.; Thompson, S.; Harrison, J.R.; Gilbert, I.H.; Wyatt, P.G.; Fairlamb, A.H.; Frearson, J.A. Chemical validation of trypanothione synthetase: a potential drug target for human trypanosomiasis (2009), J. Biol. Chem., 284, 36137-36145.
[Saudagar 2011] Saudagar, P.; Dubey, V.K. Cloning, expression, characterization and inhibition studies on trypanothione synthetase, a drug target enzyme, from Leishmania donovani (2011), Biol. Chem., 392, 1113-1122.
[Spinks 2012] Spinks, D.; Torrie, L.S.; Thompson, S.; Harrison, J.R.; Frearson, J.A.; Read, K.D.; Fairlamb, A.H.; Wyatt, P.G.; Gilbert, I.H. Design, synthesis and biological evaluation of Trypanosoma brucei trypanothione synthetase inhibitors (2012), ChemMedChem, 7, 95-106.
[Leroux 2013] Leroux, A.E.; Haanstra, J.R.; Bakker, B.M.; Krauth-Siegel, R.L. Dissecting the catalytic mechanism of Trypanosoma brucei trypanothione synthetase by kinetic analysis and computational modeling (2013), J. Biol. Chem., 288, 23751-23764.
[Koch 2013] Koch, O.; Cappel, D.; Nocker, M.; Jaeger, T.; Flohe, L.; Sotriffer, C.A.; Selzer, P.M. Molecular dynamics reveal binding mode of glutathionylspermidine by trypanothione synthetase (2013), PLoS ONE, 8, e56788.
[Sousa 2014] Sousa, A.F.; Gomes-Alves, A.G.; Benitez, D.; Comini, M.A.; Flohe, L.; Jaeger, T.; Passos, J.; Stuhlmann, F.; Tomas, A.M.; Castro, H. Genetic and chemical analyses reveal that trypanothione synthetase but not glutathionylspermidine synthetase is essential for Leishmania infantum (2014), Free Radic. Biol. Med., 73, 229-238 .
[Benitez 2016] Benitez, D.; Medeiros, A.; Fiestas, L.; Panozzo-Zenere, E.A.; Maiwald, F.; Prousis, K.C.; Roussaki, M.; Calogeropoulou, T.; Detsi, A.; Jaeger, T.; Sarlauskas, J.; Peterlin Masic, L.; Kunick, C.; Labadie, G.R.; Flohe, L.; Comini, M.A. Identification of novel chemical scaffolds inhibiting trypanothione synthetase from pathogenic trypanosomatids (2016), PLoS Negl. Trop. Dis., 10, e0004617 .